MNXR144341: reaction in the MetaNetX namespace

Reaction: acetyl-CoA (MNXM1104266) + ribostamycin (MNXM89227) = N6'-Acetylribostamycin (MNXM168648) + CoA (MNXM727276)
Not balanced or not checked.
Compounds:
- acetyl-CoA (MNXM1104266; chebi:57288), C23H34N7O17P3S, charge -4, SMILES CC(=O)SCCNC(=O)CCNC(=O)[C@H](O)C(C)(C)COP(=O)([O-])OP(=O)([O-])OC[C@H]1O[C@@H](N2C=NC3=C2N=CN=C3N)[C@H](O)[C@@H]1OP(=O)([O-])[O-]
- ribostamycin (MNXM89227; chebi:65028), C17H38N4O10, charge 4, SMILES [NH3+]C[C@H]1O[C@H](O[C@H]2[C@H](O[C@@H]3O[C@H](CO)[C@@H](O)[C@H]3O)[C@@H](O)[C@H]([NH3+])C[C@@H]2[NH3+])[C@H]([NH3+])[C@@H](O)[C@@H]1O
- N6'-Acetylribostamycin (MNXM168648; sabiorkM:26454)
- CoA (MNXM727276; chebi:57287), C21H32N7O16P3S, charge -4, SMILES CC(C)(COP(=O)([O-])OP(=O)([O-])OC[C@H]1O[C@@H](N2C=NC3=C2N=CN=C3N)[C@H](O)[C@@H]1OP(=O)([O-])[O-])[C@@H](O)C(=O)NCCC(=O)NCCS
EC numbers: 2.3.1

The same reaction in each source database:
- SABIO-RK 11368: Acetyl-CoA + Ribostamycin sulfate = Coenzyme A + N6'-Acetylribostamycin
